# NOTCH signalling
Organism: Mus musculus
Source: CellChatDB v2

Ligand -> receptor pairs (+ joins subunits):
Dlk1 -> Notch1 (cell-cell contact; PMID 22353464)
Dlk1 -> Notch2 (cell-cell contact; PMID 22353464)
Dlk1 -> Notch3 (cell-cell contact; PMID 22353464)
Dlk1 -> Notch4 (cell-cell contact; PMID 22353464)
Dll1 -> Notch1 (cell-cell contact; PMID 22353464)
Dll1 -> Notch3 (cell-cell contact; PMID 22353464)
Dll1 -> Notch4 (cell-cell contact; PMID 22353464)
Dll3 -> Notch1 (cell-cell contact; PMID 22353464)
Dll3 -> Notch2 (cell-cell contact; PMID 22353464)
Dll3 -> Notch3 (cell-cell contact; PMID 22353464)
Dll3 -> Notch4 (cell-cell contact; PMID 22353464)
Dll4 -> Notch1 (cell-cell contact; PMID 22353464)
Dll4 -> Notch2 (cell-cell contact; PMID 22353464)
Dll4 -> Notch3 (cell-cell contact; PMID 22353464)
Dll4 -> Notch4 (cell-cell contact; PMID 22353464)
Jag1 -> Notch1 (cell-cell contact; PMID 22353464)
Jag1 -> Notch2 (cell-cell contact; PMID 22353464)
Jag1 -> Notch3 (cell-cell contact; PMID 22353464)
Jag1 -> Notch4 (cell-cell contact; PMID 22353464)
Jag2 -> Notch1 (cell-cell contact; PMID 22353464)
Jag2 -> Notch2 (cell-cell contact; PMID 22353464)
Jag2 -> Notch3 (cell-cell contact; PMID 22353464)
Jag2 -> Notch4 (cell-cell contact; PMID 22353464)
Dll1 -> Notch2 (cell-cell contact; PMID 22353464)

Ligand-side genes: Dlk1 (Protein delta homolog 1); Dll1 (Delta-like protein 1); Dll3 (Delta-like protein 3); Dll4 (Delta-like protein 4); Jag1 (Protein jagged-1); Jag2 (Protein jagged-2)
Receptor genes: Notch1 (Neurogenic locus notch homolog protein 1); Notch2 (Neurogenic locus notch homolog protein 2); Notch3 (Neurogenic locus notch homolog protein 3); Notch4 (Neurogenic locus notch homolog protein 4)